Candidate Homo sapiens genes, from OCR of the figure and alias matching: TMEM163, LXN, VCX2, SLC18B1, CA14, CD79A, SLC32A1, TUBB1, CD38, FGF6, CARNS1, NRP1, CD93, GOT1, GJB1, CDH5, KIT, PFKM, CKMT2, UNC13C, ATP6V1C2, KDR, PKM, EGFR, MCAM, MDH1, FBP2, FHL2, PROC, SLC25A5, NID2, PIAS1, LAMA4, PGAM2, AR, CYP1A1, ADH1B, CCL13, AMFR, PRKAR2B, GNG11, MSTN, TPM4, PDE4C, SREBF1, PLS3, MYOM3, EPHX2, NRAP, MYLK2, DENND2C, SMTNL1, MYLK4, BCAS2, CNGA2, CADM2, CD109

Caption: Protein-protein interaction network for the DEGs in the brown, blue and red modules. A circle represents upregulated DEGs; a rhombus represents downregulated DEGs. Brown, blue and red represent the DEGs belonging to the brown, blue and red modules, respectively. DEGs, differentially expressed genes.
Paper: miR-29 mediates exercise-induced skeletal muscle angiogenesis by targeting VEGFA, COL4A1 and COL4A2 via the PI3K/Akt signaling pathway. Lei Chen, et al. Mol Med Rep. 2020 Aug;22(2):661-670. PMC7339600, F5
Pathway figure: Protein-protein interaction network for the DEGs in the brown, blue and red modules
